Leflunomide
Rattus norvegicus, Comparative Toxicogenomics Database, MeSH D000077339

Leflunomide results in increased expression of mRNA:
- Abca8, Abcb4, Abcb6, Abhd1, Abhd14b, Abhd17a, Abhd4, Abtb3, Acaa1a, Acaa2, Acad9, Acadvl, Acat1, Aco1, Aco2, Acot2, Acot4, Acot7, Acp2, Acsm2, Adamts1, Adprm, Adrm1, Aebp2, Agpat3, Ahcy, Ahr, Aig1, Ak4, Akr7a2, Akt1s1, Alas1, Aldh1a7, Als2cl, Amd1, Amt, Amz2, Angptl6, Ano10, Anxa6, Anxa7, Aox1, Aplp2, Arhgap35, Arpp19, Atf4, Atf5, Atg16l2, Atg9a, Atoh8, Atp6ap2, Atp6v1f, Atp6v1g1, Atp6v1h, Aup1, Avpr1a, Babam2, Bbs2, Bcl7c, Bid, Bltp3b, Blvrb, Bnip3, Bnip3l, Bola1, Bola3, Bpnt1, C10h17orf58, C10h5orf15, C15h14orf119, C17h7orf25, C5, C5h1orf50, C5l1, C8h11orf65, Cacybp, Cadm1, Cavin3, Cbr1, Ccdc117, Ccdc6, Ccnl2, Cdadc1, Cdc37l1, Cdk20, Ceacam1, Ceacam4, Cebpb, Cep19, Cfap298, Chchd3, Chchd5, Chd1l, Chka, Chn2, Chpt1, Chrac1, Churc1, Cisd2, Clcn4, Clk3, Cltb, Cmc1, Cmtm8, Cnn3, Cnot9, Coasy, Col27a1, Cops4, Coq6, Cox17, Cox5a, Cp, Cpt1a, Cpt2, Crat, Crebbp, Csk, Csrnp1, Ctf1, Ctsd, Ctsl, Cyfip2, Cyp1a1, Cyp1a2, Cyp1b1, Cyp2a1, Cyp2j3, Cyp3a23-3a1, Cyp4a1, Cyp4a2, Cyp4a3, Cyp51, Ddrgk1, Decr1, Decr2, Desi2, Dgkd, Dhcr24, Dhcr7, Dhfr, Dhx16, Dhx9, Dmgdh, Dnajb1, Dnajb12, Dnajc15, Dnajc22, Dph3, Dpm1 (PMID 24136188)
- Dst, Dstn, Ears2, Ech1, Eci1, Eci2, Ecm1, Ecpas, Edem1, Ehhadh, Lbp, Eif2d, Ell2, Emc8, Eml4, Enc1, Enpp2, Entpd5, Entr1, Epb41l5, Erg28, Ets2, Exoc3, Exoc3l2, Exoc7, Exosc4, F5, Fam167b, Fam32a, Fam3a, Fbxo21, Fbxo31, Flad1, Flcn, Fmo5, Fpgs, Fzd8, Gaa, Gabarapl1, Gabarapl2, Gadd45a, Galk1, Galnt2, Gas5, Gba1, Gcdh, Gclc, Gde1, Gemin6, Ghitm, Gja1, Glrx, Glyatl2, Gmpr2, Gng12, Gnptg, Gpr146, Gsr, Gss, Gsta2, Gsta3, Gsta4, Gstp1, Gtf3a, H2aj, H6pd, Hacd3, Hadha, Hadhb, Hgfac, Hibch, Higd2a, Hm13, Hmgcr, Hmgn1, Hmgn2, Hsd17b12, Hsd17b13, Hsd3b7, Hsdl2, Hsp90aa1, Hsp90ab1, Hspb1, Hsph1, Iars2, Icmt, Id1, Ide, Igfbp1, Igfbp2, Igsf11, Il1r1, Il1rap, Il4r, Il6r, Hacl2, Impa2, Impact, Ino80c, Insig1, Insr, Ip6k2, Irak1, Irs2, Jagn1, Josd1, Keap1, Khdc4, Klf15, Kyat1, Lama3, Lancl1, Lect2, Leprotl1, Lgals8, Limk2, Lin37, Lman2l, Lmna, Lpcat3, Lpin1, Lpl, Lrpap1, Lrrc28, Lsm10, Ltbr, Lyn, Macir, Mafk, Magmas-ps1, Mal2, Man2a1, Map1lc3b, Map7d1, Mapk1, Marchf5, Mbd3, Mcoln1, Me1, Mecr, Med29, Met, Mettl22, Mfsd1, MFSD4B1, Mgst2, Mlx, Mlycd, Mmp2, Mospd2, Mospd3 (PMID 24136188)
- Mpc2, Mrpl11, Mrpl14, Mrpl19, Mrpl20, Mrpl34, Mrpl50, Mrpl58, Mrps18c, Mrps33, Mrps34, Mt1a, Mthfs, Naa38, Ncoa7, Ndufb8, Nek6, Neu1, Nfe2l2, Nfkbiz, Nme7, Nos1ap, Notch2, Nploc4, Nqo1, Nr1h3, Nr1i3, Nrbp2, Nrp1, Nt5dc1, Nubp2, Nudt19, Nudt7, Nxf1, Odc1, Optn, Osgin1, P4ha1, Pald1, Pbld1, Pcsk6, Pctp, Pdcd6, Pde2a, Pdgfra, Pdhx, Pef1, Per2, Perp, Pex11a, Pex7, Pgd, Phb1, Pi4ka, Pigx, Pir, Pkdcc, Pla1a, Pla2g12a, Pmm1, Pnpla2, Pnpla7, Pnpla8, Pold4, Polr2i, Polr2m, Por, Ppcs, Proser2, Prxl2c, Psma1, Psma5, Psmb1, Psmb3, Psmb4, Psmb6, Psmc1, Psmc3, Psmc4, Psmc5, Psmd1, Psmd12, Psmd13, Psmd14, Psmd2, Psmd3, Psmd4, Psmd5, Psmd7, Psmd8, Psph, Ptgr3, Ptprg, Purb, Rab11fip3, Rab30, Rab33b, Rab34, Rabggta, Rad23b, Rbx1, Rchy1, Reep6, Retreg3, Retsat, Rex1bd, Rfc1, RGD1559600, Rhobtb3, Rnd2, Rnf149, Rnf217, Romo1, Rora, Rrbp1, Sar1b, Sars1, Sat2, Scand1, Scarb1, Scarb2, Sdf4, Selenbp1, Sephs1, Setd3, Setd4, Sf3b5, Sgf29, Sgms1, Sgta, Sh3bp5, Sin3b, Sirt4, Slc16a7, Slc17a1, Slc17a2, Slc17a3, Slc20a1, Slc22a4, Slc22a5, Slc25a20, Slc25a22, Slc25a29, Slc25a33, Slc25a46, Slc35e3, Slc39a3, Slc39a4, Slc3a2, Slc4a4 (PMID 24136188)
- Slc6a13, Smpdl3a, Snap23, Snrpg, Sod2, Sparcl1, Spin1, Sppl2a, Sqstm1, Srsf4, Srsf9, Srxn1, St3gal5, Stbd1, Stk24, Sts, Stub1, Sumf1, Sumf2, Sun2, Svip, Tbc1d2, Tbc1d8, Tbl1xr1, Tc2n, Tcf7l2, Tex261, Tfcp2, Tfr2, Tgoln2, Them5, Timm10b, Timm22, Timm29, Tinf2, Tm2d1, Tm4sf4, Tm9sf4, Tmem14c, Tmem185a, Tmem33, Tmem38b, Tmem50b, Tmem60, Tmem62, Tmem82, Tmt1a, Tmt1b, Trappc2l, Trib3, Trim2, Tsku, Tspan33, Ttc17, Ttc23, Ttc36, Tuba4a, Txnrd1, Tysnd1, Tyw1, Ube4b, Ubl7, Ubxn2a, Ufd1, Ugdh, UGT1A6, Urad, Usf2, Usp14, Usp15, Usp2, Uvrag, Vegfb, Vmp1, Vnn1, Vwa8, Wapl, Wdr26, Whamm, Wsb2, Xpo1, Xpr1, Zfand3, Zfand5, ZFP553, Zfp771, Zmynd8, Zranb2, Zwint (PMID 24136188)

Leflunomide results in decreased expression of mRNA:
- Aass, Abca8a, Abhd2, Adamts7, Akr1c1, Aldh1b1, Ankh, Anxa2, Arhgef19, Arl6ip1, Armc9, Aspg, Atosa, Bcl6b, C6, Ca2, Ca3, Ccnb1, Ccnb2, Ccnf, Cdc20, Cdca3, Cdk1, Cdkn2c, Chek1, Cited2, Cks2, Cmya5, Cnn2, Coq10a, Coro1c, Creld2, Crem, Crip1, Crym, Csrp1, Cxcl12, Cyp17a1, Cyp2u1, Dctpp1, Ddc, Dlgap5, Dmtn, Dnajc9, Dnph1, Ehd2, Ethe1, Extl1, Faah, Fgr, Fn3k, Gas6, Gata6, Gls2, Gne, Gstp3, Gtse1, Hal, Hao1, Hao2, Haus4, Hmgb2, Hsd11b2, Hsd17b6, Htatsf1, Hyls1, Icam1, Igfals, Igha, Il33, Inhbe, Khk, Kif20a, Klrg1, Kpna2, L3hypdh, Ldhd, Leng8, Ly86, Mapre2, Mdh1, Mgat4b, Mgll, Mgst3, Mid1ip1, Myh10, Ncaph, Negr1, Nherf1, Nr3c1, Nradd, Nrep, Nuf2, Nusap1, Oaf, Oat, Pclaf, Pdp2, Phlda3, Phtf1, Pklr, Plk1, Prc1, Prim1, Prkab1, Prlr, Psmb8, Psmb9, Ptgr1, Ptma, Ptprn, Pttg1, R3hdm2, Rab32, Rab38, Rbfa, Rdh5, Reep4, Rfx5, Rhob, Rrm1-ps1, Rrm2, S100a10, S100a11, Sdsl, Sectm1b, Serpina6, Sez6, Sfxn1, Sh2d4a, Shb, Slc10a2, Slc16a13, Slc25a51, Slc28a2, Slc34a2, Slc37a4, Smyd2, Spc24, Spon2, Srd5a1, Stac3, Stmn1, Sytl2, Tcea3, Tent5a, Tfb1m, Tk1, Tkfc, Top2a (PMID 24136188)
- Tpm4, Troap, Tsc22d1, Tspyl4, Tubb5, Tubb6, Ubd, Ube2c, Unc5cl, Vim (PMID 24136188)
- Vegfa (PMID 26221077)

Leflunomide results in decreased activity of protein:
- Dhodh (PMID 9802339)

Leflunomide results in increased activity of protein:
- Nos1 (PMID 24136188)

Effects on cell and tissue processes:
- Leflunomide results in increased apoptotic process, in Thymocytes, Cells, Cultured (PMID 11377554)
- Leflunomide results in decreased leukocyte degranulation, in Respiratory System, Mast Cells (PMID 9543089)
- Leflunomide results in decreased positive regulation of granulocyte chemotaxis, in Ankle Joint (PMID 26221077)
- Leflunomide results in decreased positive regulation of monocyte extravasation, in Ankle Joint (PMID 26221077)
- Leflunomide results in increased reactive oxygen species biosynthetic process, in Liver (PMID 24136188)
